Enzyme: CLK3
Organism: Homo sapiens
Modification: phosphorylation
Protein name: Dual specificity protein kinase CLK3

Substrates and sites (the sources may list a subunit or partner of the modifying enzyme):
- USP13: Tyr708 [PhosphoSite, REACH, SIGNOR, Sparser; PMID 32453420, 34177595]